EC 2.1.1.33: tRNA (guanine(46)-N(7))-methyltransferase (part 1 of 2)

Other names: N(7)-methylguanine methylase; tRNA (m(7)G(46)) methyltransferase; tRNA (m7G46)-methyltransferase; tRNA guanine 7-methyltransferase
Class: Transferases (EC 2.-.-.-) > Transferring one-carbon groups (EC 2.1.-.-) > Methyltransferases (EC 2.1.1.-)
Reaction catalysed:
- guanosine(46) in tRNA + S-adenosyl-L-methionine = N(7)-methylguanosine(46) in tRNA + S-adenosyl-L-homocysteine
Rhea reactions: guanosine(46) in tRNA + S-adenosyl-L-methionine = N(7)-methylguanosine(46) in tRNA + S-adenosyl-L-homocysteine (RHEA:42708)
Comments:
- The enzyme specifically methylates guanine(46) at N(7) in tRNA.
Pathways recorded on its proteins:
- tRNA modification; N(7)-methylguanine-tRNA biosynthesis (551)

Swiss-Prot proteins (557 in 556 organisms):
- Acetivibrio thermocellus (strain ATCC 27405 / DSM 1237 / JCM 9322 / NBRC 103400 / NCIMB 10682 / NRRL B-4536 / VPI 7372) (Clostridium thermocellum): trmB (A3DBL4)
- Acidithiobacillus ferrooxidans (strain ATCC 23270 / DSM 14882 / CIP 104768 / NCIMB 8455) (Ferrobacillus ferrooxidans (strain ATCC 23270)): trmB (B7J415)
- Acidovorax sp. (strain JS42): trmB (A1W7D2)
- Acinetobacter baylyi (strain ATCC 33305 / BD413 / ADP1): trmB (Q6FCN6)
- Actinobacillus pleuropneumoniae serotype 5b (strain L20): trmB (A3N231)
- Actinobacillus succinogenes (strain ATCC 55618 / DSM 22257 / CCUG 43843 / 130Z): trmB (A6VLR7)
- Aedes aegypti (Yellowfever mosquito) (Culex aegypti): AAEL009156 (Q0IEN3)
- Aeromonas hydrophila subsp. hydrophila (strain ATCC 7966 / DSM 30187 / BCRC 13018 / CCUG 14551 / JCM 1027 / KCTC 2358 / NCIMB 9240 / NCTC 8049): trmB (A0KNV5)
- Agrobacterium fabrum (strain C58 / ATCC 33970) (Agrobacterium tumefaciens (strain C58)): trmB (Q8UID4)
- Albidiferax ferrireducens (strain ATCC BAA-621 / DSM 15236 / T118) (Rhodoferax ferrireducens): trmB (Q21X81)
- Alcanivorax borkumensis (strain ATCC 700651 / DSM 11573 / NCIMB 13689 / SK2): trmB (Q0VLC7)
- Aliivibrio fischeri (strain MJ11) (Vibrio fischeri): trmB (B5F9R5)
- Aliivibrio salmonicida (strain LFI1238) (Vibrio salmonicida (strain LFI1238)): trmB (B6EMU1)
- Alkalilimnicola ehrlichii (strain ATCC BAA-1101 / DSM 17681 / MLHE-1): trmB (Q0ACP5)
- Alkaliphilus metalliredigens (strain QYMF): trmB (A6TMJ6)
- Alkaliphilus oremlandii (strain OhILAs) (Clostridium oremlandii (strain OhILAs)): trmB (A8MIM4)
- Anaeromyxobacter dehalogenans (strain 2CP-C): trmB (Q2IG43)
- Anopheles gambiae (African malaria mosquito): AGAP004752 (Q7Q2P7)
- Aquifex aeolicus (strain VF5): trmB (O66479)
- Arabidopsis thaliana (Mouse-ear cress): At5g24840 (Q8GXB7)
- Aromatoleum aromaticum (strain DSM 19018 / LMG 30748 / EbN1) (Azoarcus sp. (strain EbN1)): trmB (Q8G9C6)
- Arthrobacter sp. (strain FB24): trmB (A0K1I7)
- Aspergillus clavatus (strain ATCC 1007 / CBS 513.65 / DSM 816 / NCTC 3887 / NRRL 1 / QM 1276 / 107): trm8 (A1CIF1)
- Aspergillus fischeri (strain ATCC 1020 / DSM 3700 / CBS 544.65 / FGSC A1164 / JCM 1740 / NRRL 181 / WB 181) (Neosartorya fischeri): trm8 (A1CWA9)
- Aspergillus fumigatus (strain ATCC MYA-4609 / CBS 101355 / FGSC A1100 / Af293) (Neosartorya fumigata): trm8 (Q4WQB9)
- Aspergillus fumigatus (strain CBS 144.89 / FGSC A1163 / CEA10) (Neosartorya fumigata): trm8 (B0Y4I9)
- Aspergillus niger (strain ATCC MYA-4892 / CBS 513.88 / FGSC A1513): trm8 (A2Q9E4)
- Aspergillus oryzae (strain ATCC 42149 / RIB 40) (Yellow koji mold): trm8 (Q2UU72)
- Aspergillus terreus (strain NIH 2624 / FGSC A1156): trm8 (Q0CT71)
- Azoarcus olearius: trmB (A1KCM8)
- Azorhizobium caulinodans (strain ATCC 43989 / DSM 5975 / JCM 20966 / LMG 6465 / NBRC 14845 / NCIMB 13405 / ORS 571): trmB (A8IG13)
- Bacillus anthracis: trmB (P59716)
- Bacillus anthracis (strain A0248): trmB (C3PBG1)
- Bacillus anthracis (strain CDC 684 / NRRL 3495): trmB (C3LA04)
- Bacillus cereus (strain 03BB102): trmB (C1EVW6)
- Bacillus cereus (strain AH187): trmB (B7HSN5)
- Bacillus cereus (strain AH820): trmB (B7JS74)
- Bacillus cereus (strain ATCC 10987 / NRS 248): trmB (Q72Z28)
- Bacillus cereus (strain ATCC 14579 / DSM 31 / CCUG 7414 / JCM 2152 / NBRC 15305 / NCIMB 9373 / NCTC 2599 / NRRL B-3711): trmB (P59717)
- Bacillus cereus (strain B4264): trmB (B7H758)
- Bacillus cereus (strain G9842): trmB (B7IKW6)
- Bacillus cereus (strain Q1): trmB (B9J1A0)
- Bacillus cereus (strain ZK / E33L): trmB (Q632Z1)
- Bacillus cytotoxicus (strain DSM 22905 / CIP 110041 / 391-98 / NVH 391-98): trmB (A7GTW9)
- Bacillus licheniformis (strain ATCC 14580 / DSM 13 / JCM 2505 / CCUG 7422 / NBRC 12200 / NCIMB 9375 / NCTC 10341 / NRRL NRS-1264 / Gibson 46): trmB (Q65G12)
- Bacillus mycoides (strain KBAB4) (Bacillus weihenstephanensis): trmB (A9VKK9)
- Bacillus subtilis (strain 168): trmB (O34522)
- Bacillus thuringiensis (strain Al Hakam): trmB (A0RJT7)
- Bacillus thuringiensis subsp. konkukian (strain 97-27): trmB (Q6HCI1)
- Bacillus velezensis (strain DSM 23117 / BGSC 10A6 / LMG 26770 / FZB42) (Bacillus amyloliquefaciens subsp. plantarum): trmB (A7Z7T3)
- Bacteroides fragilis (strain ATCC 25285 / DSM 2151 / CCUG 4856 / JCM 11019 / LMG 10263 / NCTC 9343 / Onslow / VPI 2553 / EN-2): trmB (Q5L8Y2)
- Bacteroides fragilis (strain YCH46): trmB (Q64P45)
- Bacteroides thetaiotaomicron (strain ATCC 29148 / DSM 2079 / JCM 5827 / CCUG 10774 / NCTC 10582 / VPI-5482 / E50): trmB (Q8A0X7)
- Bartonella bacilliformis (strain ATCC 35685 / KC583 / Herrer 020/F12,63): trmB (A1UU46)
- Bartonella henselae (strain ATCC 49882 / DSM 28221 / CCUG 30454 / Houston 1) (Rochalimaea henselae): trmB (Q6G4W3)
- Bartonella quintana (strain Toulouse) (Rochalimaea quintana): trmB (Q6G0N8)
- Bdellovibrio bacteriovorus (strain ATCC 15356 / DSM 50701 / NCIMB 9529 / HD100): trmB (Q6MQU0)
- Bifidobacterium adolescentis (strain ATCC 15703 / DSM 20083 / NCTC 11814 / E194a): trmB (A1A0E0)
- Bifidobacterium longum (strain NCC 2705): trmB (Q8G3T4)
- Bifidobacterium longum subsp. infantis (strain ATCC 15697 / DSM 20088 / JCM 1222 / NCTC 11817 / S12): trmB (B7GP38)
- Bombyx mori (Silk moth): Q1HPU2
- Bordetella avium (strain 197N): trmB (Q2KYW5)
- Bordetella bronchiseptica (strain ATCC BAA-588 / NCTC 13252 / RB50) (Alcaligenes bronchisepticus): trmB (Q7WQ22)
- Bordetella parapertussis (strain 12822 / ATCC BAA-587 / NCTC 13253): trmB (Q7WC23)
- Bordetella pertussis (strain Tohama I / ATCC BAA-589 / NCTC 13251): trmB (Q7VT61)
- Bos taurus (Bovine): METTL1 (Q2YDF1)
- Botrytis cinerea (strain B05.10) (Noble rot fungus) (Botryotinia fuckeliana): trm8 (A6S8E7)
- Bradyrhizobium diazoefficiens (strain JCM 10833 / BCRC 13528 / IAM 13628 / NBRC 14792 / USDA 110): trmB (Q89WA4)
- Brevibacillus brevis (strain 47 / JCM 6285 / NBRC 100599): trmB (C0ZHY5)
- Brucella abortus (strain 2308): trmB (Q2YQS1)
- Brucella abortus biovar 1 (strain 9-941): trmB (Q57AA4)
- Brucella anthropi (strain ATCC 49188 / DSM 6882 / CCUG 24695 / JCM 21032 / LMG 3331 / NBRC 15819 / NCTC 12168 / Alc 37) (Ochrobactrum anthropi): trmB (A6WWW9)
- Brucella melitensis biotype 1 (strain ATCC 23456 / CCUG 17765 / NCTC 10094 / 16M): trmB (Q8YEA9)
- Brucella suis biovar 1 (strain 1330): trmB (Q8FXT6)
- Brugia malayi (Filarial nematode worm): Bm1_01445 (A8NFF0)
- Buchnera aphidicola subsp. Acyrthosiphon pisum (strain 5A): trmB (B8D9X3)
- Buchnera aphidicola subsp. Acyrthosiphon pisum (strain APS) (Acyrthosiphon pisum symbiotic bacterium): trmB (P57616)
- Buchnera aphidicola subsp. Acyrthosiphon pisum (strain Tuc7): trmB (B8D875)
- Buchnera aphidicola subsp. Baizongia pistaciae (strain Bp): trmB (Q89A46)
- Buchnera aphidicola subsp. Schizaphis graminum (strain Sg): trmB (Q8K927)
- Burkholderia ambifaria (strain ATCC BAA-244 / DSM 16087 / CCUG 44356 / LMG 19182 / AMMD) (Burkholderia cepacia (strain AMMD)): trmB (Q0BHL9)
- Burkholderia cenocepacia (strain HI2424): trmB (A0K594)
- Burkholderia lata (strain ATCC 17760 / DSM 23089 / LMG 22485 / NCIMB 9086 / R18194 / 383): trmB (Q39IU7)
- Burkholderia mallei (strain ATCC 23344): trmB (Q62HT7)
- Burkholderia orbicola (strain AU 1054): trmB (Q1BYF4)
- Burkholderia pseudomallei (strain 1710b): trmB (Q3JPL2)
- Burkholderia pseudomallei (strain K96243): trmB (Q63RN0)
- Burkholderia thailandensis (strain ATCC 700388 / DSM 13276 / CCUG 48851 / CIP 106301 / E264): trmB (Q2SYE0)
- Burkholderia vietnamiensis (strain G4 / LMG 22486) (Burkholderia cepacia (strain R1808)): trmB (A4JC58)
- Caenorhabditis briggsae: metl-1 (A8WTA7)
- Caenorhabditis elegans: metl-1 (Q23126)
- Campylobacter fetus subsp. fetus (strain 82-40): trmB (A0RQ93)
- Campylobacter jejuni (strain RM1221): trmB (Q5HTI5)
- Campylobacter jejuni subsp. doylei (strain ATCC BAA-1458 / RM4099 / 269.97): trmB (A7H2A2)
- Campylobacter jejuni subsp. jejuni serotype O:2 (strain ATCC 700819 / NCTC 11168): trmB (Q9PN20)
- Campylobacter jejuni subsp. jejuni serotype O:23/36 (strain 81-176): trmB (A1W0R3)
- Campylobacter jejuni subsp. jejuni serotype O:6 (strain 81116 / NCTC 11828): trmB (A8FMY4)
- Candida albicans (strain SC5314 / ATCC MYA-2876) (Yeast): TRM8 (Q5A692)
- Candida glabrata (strain ATCC 2001 / BCRC 20586 / JCM 3761 / NBRC 0622 / NRRL Y-65 / CBS 138) (Yeast) (Nakaseomyces glabratus): TRM8 (Q6FNR1)
- Caulobacter sp. (strain K31): trmB (B0T162)
- Caulobacter vibrioides (strain ATCC 19089 / CIP 103742 / CB 15) (Caulobacter crescentus): trmB (P58088)
- Caulobacter vibrioides (strain NA1000 / CB15N) (Caulobacter crescentus): trmB (B8GX04)
- Cereibacter sphaeroides (strain ATCC 17023 / DSM 158 / JCM 6121 / CCUG 31486 / LMG 2827 / NBRC 12203 / NCIMB 8253 / ATH 2.4.1.) (Rhodobacter sphaeroides): trmB (Q3IW88)
- Chaetomium globosum (strain ATCC 6205 / CBS 148.51 / DSM 1962 / NBRC 6347 / NRRL 1970) (Soil fungus): TRM8 (Q2GS86)
- Chelativorans sp. (strain BNC1): trmB (Q11BD3)
- Chlamydia abortus (strain DSM 27085 / S26/3) (Chlamydophila abortus): trmB (Q5L5A2)
- Chlamydia caviae (strain ATCC VR-813 / DSM 19441 / 03DC25 / GPIC) (Chlamydophila caviae): trmB (P59718)
- Chlamydia felis (strain Fe/C-56) (Chlamydophila felis): trmB (Q255M7)
- Chlamydia muridarum (strain MoPn / Nigg): trmB (Q9PL91)
- Chlamydia pneumoniae (Chlamydophila pneumoniae): trmB (Q9Z6S3)
- Chlamydia trachomatis serovar A (strain ATCC VR-571B / DSM 19440 / HAR-13): trmB (Q3KKL0)
- Chlamydia trachomatis serovar D (strain ATCC VR-885 / DSM 19411 / UW-3/Cx): trmB (O84836)
- Chlorobium phaeobacteroides (strain DSM 266 / SMG 266 / 2430): trmB (A1BGS9)
- Chloroflexus aggregans (strain MD-66 / DSM 9485): trmB (B8GAY2)
- Chloroflexus aurantiacus (strain ATCC 29364 / DSM 637 / Y-400-fl): trmB (B9LBT1)
- Chloroflexus aurantiacus (strain ATCC 29366 / DSM 635 / J-10-fl): trmB (A9WHH4)
- Chloroherpeton thalassium (strain ATCC 35110 / GB-78): trmB (B3QY13)
- Christiangramia forsetii (strain DSM 17595 / CGMCC 1.15422 / KT0803) (Gramella forsetii): trmB (A0LXL4)
- Chromobacterium violaceum (strain ATCC 12472 / DSM 30191 / JCM 1249 / CCUG 213 / NBRC 12614 / NCIMB 9131 / NCTC 9757 / MK): trmB (Q7NRJ5)
- Chromohalobacter israelensis (strain ATCC BAA-138 / DSM 3043 / CIP 106854 / NCIMB 13768 / 1H11) (Chromohalobacter salexigens): trmB (Q1QSR9)
- Clostridioides difficile (strain 630) (Peptoclostridium difficile): trmB (Q187Q1)
- Clostridium acetobutylicum (strain ATCC 824 / DSM 792 / JCM 1419 / IAM 19013 / LMG 5710 / NBRC 13948 / NRRL B-527 / VKM B-1787 / 2291 / W): trmB (Q97FU9)
- Clostridium beijerinckii (strain ATCC 51743 / NCIMB 8052) (Clostridium acetobutylicum): trmB (A6LRN7)
- Clostridium botulinum (strain 657 / Type Ba4): trmB (C3L0Q0)
- Clostridium botulinum (strain ATCC 19397 / Type A): trmB (A7FRB3)
- Clostridium botulinum (strain Alaska E43 / Type E3): trmB (B2V2I8)
- Clostridium botulinum (strain Eklund 17B / Type B): trmB (B2TM00)
- Clostridium botulinum (strain Hall / ATCC 3502 / NCTC 13319 / Type A): trmB (A5HZ44)
- Clostridium botulinum (strain Kyoto / Type A2): trmB (C1FSH8)
- Clostridium botulinum (strain Langeland / NCTC 10281 / Type F): trmB (A7GAQ4)
- Clostridium botulinum (strain Loch Maree / Type A3): trmB (B1KV69)
- Clostridium botulinum (strain Okra / Type B1): trmB (B1IEK9)
- Clostridium kluyveri (strain ATCC 8527 / DSM 555 / NBRC 12016 / NCIMB 10680 / K1): trmB (A5N127)
- Clostridium kluyveri (strain NBRC 12016): trmB (B9E4X8)
- Clostridium novyi (strain NT): trmB (A0Q2J7)
- Clostridium perfringens (strain 13 / Type A): trmB (Q8XNB4)
- Clostridium perfringens (strain ATCC 13124 / DSM 756 / JCM 1290 / NCIMB 6125 / NCTC 8237 / Type A): trmB (Q0TU06)
- Clostridium perfringens (strain SM101 / Type A): trmB (Q0SVU9)
- Clostridium tetani (strain Massachusetts / E88): trmB (Q897E6)
- Colletotrichum orbiculare (strain 104-T / ATCC 96160 / CBS 514.97 / LARS 414 / MAFF 240422) (Cucumber anthracnose fungus) (Colletotrichum lagenarium): TRM8 (Q5H737)
- Colwellia psychrerythraea (strain 34H / ATCC BAA-681) (Vibrio psychroerythus): trmB (Q47WM2)
- Coprothermobacter proteolyticus (strain ATCC 35245 / DSM 5265 / OCM 4 / BT): trmB (B5Y822)
- Corynebacterium diphtheriae (strain ATCC 700971 / NCTC 13129 / Biotype gravis): trmB (Q6NET4)
- Corynebacterium efficiens (strain DSM 44549 / YS-314 / AJ 12310 / JCM 11189 / NBRC 100395): trmB (Q8FM11)
- Corynebacterium glutamicum (strain ATCC 13032 / DSM 20300 / JCM 1318 / BCRC 11384 / CCUG 27702 / LMG 3730 / NBRC 12168 / NCIMB 10025 / NRRL B-2784 / 534): trmB (Q8NLS3)
- Corynebacterium glutamicum (strain R): trmB (A4QHQ6)
- Corynebacterium jeikeium (strain K411): trmB (Q4JY06)
- Corynebacterium urealyticum (strain ATCC 43042 / DSM 7109): trmB (B1VEE1)
- Cronobacter sakazakii (strain ATCC BAA-894) (Enterobacter sakazakii): trmB (A7MLY2)
- Cryptococcus deneoformans (strain B-3501A) (Cryptococcus neoformans var. neoformans serotype D): TRM8 (P0CS81)
- Cryptococcus deneoformans (strain JEC21 / ATCC MYA-565) (Cryptococcus neoformans var. neoformans serotype D): TRM8 (P0CS80)
- Culex quinquefasciatus (Southern house mosquito) (Culex pungens): CPIJ009694 (B0WSB8)
- Cupriavidus metallidurans (strain ATCC 43123 / DSM 2839 / NBRC 102507 / CH34) (Ralstonia metallidurans): trmB (Q1LJU9)
- Cupriavidus necator (strain ATCC 17699 / DSM 428 / KCTC 22496 / NCIMB 10442 / H16 / Stanier 337) (Ralstonia eutropha): trmB (Q0K7S5)
- Cupriavidus pinatubonensis (strain JMP 134 / LMG 1197) (Cupriavidus necator (strain JMP 134)): trmB (Q474P5)
- Cutibacterium acnes (strain DSM 16379 / KPA171202) (Propionibacterium acnes): trmB (Q6A6S9)
- Cytophaga hutchinsonii (strain ATCC 33406 / DSM 1761 / CIP 103989 / NBRC 15051 / NCIMB 9469 / D465): trmB (Q11UV2)
- Danio rerio (Zebrafish) (Brachydanio rerio): mettl1 (Q5XJ57)
- Debaryomyces hansenii (strain ATCC 36239 / CBS 767 / BCRC 21394 / JCM 1990 / NBRC 0083 / IGC 2968) (Yeast) (Torulaspora hansenii): TRM8 (Q6BX78)
- Dechloromonas aromatica (strain RCB): trmB (Q478Z3)
- Deinococcus geothermalis (strain DSM 11300 / CIP 105573 / AG-3a): trmB (Q1IWK0)
- Deinococcus radiodurans (strain ATCC 13939 / DSM 20539 / JCM 16871 / CCUG 27074 / LMG 4051 / NBRC 15346 / NCIMB 9279 / VKM B-1422 / R1): trmB (Q9RTS6)
- Desulfitobacterium hafniense (strain DSM 10664 / DCB-2): trmB (B8G1D7)
- Desulfitobacterium hafniense (strain Y51): trmB (Q24W00)
- Dictyostelium discoideum (Social amoeba): mettl1 (Q551M3)
- Drosophila ananassae (Fruit fly): GF21935 (B3MYY4)
- Drosophila erecta (Fruit fly): GG12652 (B3P8V8)
- Drosophila grimshawi (Hawaiian fruit fly) (Idiomyia grimshawi): GH24451 (B4JLU7)
- Drosophila melanogaster (Fruit fly): Mettl1 (O77263)
- Drosophila mojavensis (Fruit fly): GI21651 (B4L529)
- Drosophila persimilis (Fruit fly): GL18335 (B4H4I3)
- Drosophila pseudoobscura pseudoobscura (Fruit fly): GA17913 (Q29I16)
- Drosophila sechellia (Fruit fly): GM18921 (B4I9N7)
- Drosophila simulans (Fruit fly): GD16394 (B4R338)
- Drosophila virilis (Fruit fly): GJ16889 (B4M703)
- Drosophila willistoni (Fruit fly): GK16167 (B4N278)
- Drosophila yakuba (Fruit fly): GE16980 (B4Q1B6)
- Ectopseudomonas mendocina (strain ymp) (Pseudomonas mendocina): trmB (A4XZZ7)
- Edwardsiella ictaluri (strain 93-146): trmB (C5BCF2)
- Ehrlichia sennetsu (strain ATCC VR-367 / Miyayama) (Neorickettsia sennetsu): trmB (Q2GCL0)
- Enterococcus faecalis (strain ATCC 700802 / V583): trmB (P59719)
- Eremothecium gossypii (strain ATCC 10895 / CBS 109.51 / FGSC 9923 / NRRL Y-1056) (Yeast) (Ashbya gossypii): TRM8 (Q74ZK8)
- Erythrobacter litoralis (strain HTCC2594): trmB (Q2N5V5)
- Escherichia coli (strain ATCC 8739 / DSM 1576 / NBRC 3972 / NCIMB 8545 / WDCM 00012 / Crooks): trmB (B1IT47)
- Escherichia coli (strain K12): trmB (P0A8I5)
- Escherichia coli (strain UTI89 / UPEC): trmB (Q1R766)
- Escherichia coli O139:H28 (strain E24377A / ETEC): trmB (A7ZR85)
- Escherichia coli O157:H7: trmB (P0A8I6)
- Escherichia coli O1:K1 / APEC: trmB (A1AFE6)
- Escherichia coli O6:H1 (strain CFT073 / ATCC 700928 / UPEC): trmB (Q8FE22)
- Escherichia coli O6:K15:H31 (strain 536 / UPEC): trmB (Q0TDP1)
- Escherichia coli O9:H4 (strain HS): trmB (A8A4A3)
- Exiguobacterium artemiae (strain DSM 17290 / CCUG 55495 / CIP 109462 / JCM 13490 / 255-15) (Exiguobacterium sibiricum): trmB (B1YKF9)
- Exiguobacterium sp. (strain ATCC BAA-1283 / AT1b): trmB (C4L4Q4)
- Francisella philomiragia subsp. philomiragia (strain ATCC 25017 / CCUG 19701 / FSC 153 / O#319-036): trmB (B0TXQ5)
- Francisella tularensis subsp. holarctica (strain FTNF002-00 / FTA): trmB (A7NAY4)
- Francisella tularensis subsp. holarctica (strain OSU18): trmB (Q0BMU5)
- Francisella tularensis subsp. novicida (strain ATCC 15482 / CCUG 33449 / U112): trmB (A0Q7Q5)
- Fusobacterium nucleatum subsp. nucleatum (strain ATCC 25586 / DSM 15643 / BCRC 10681 / CIP 101130 / JCM 8532 / KCTC 2640 / LMG 13131 / VPI 4355): trmB (Q8R6G8)
- Geobacillus kaustophilus (strain HTA426): trmB (Q5KW28)
- Geobacillus sp. (strain WCH70): trmB (C5D6C2)
- Geobacillus thermodenitrificans (strain NG80-2): trmB (A4IRW9)
- Geobacter metallireducens (strain ATCC 53774 / DSM 7210 / GS-15): trmB (Q39R75)
- Geobacter sulfurreducens (strain ATCC 51573 / DSM 12127 / PCA): trmB (Q74FT5)
- Granulibacter bethesdensis (strain ATCC BAA-1260 / CGDNIH1): trmB (Q0BPF6)
- Haemophilus ducreyi (strain 35000HP / ATCC 700724): trmB (Q7VN18)
- Haemophilus influenzae (strain 86-028NP): trmB (Q4QNK0)
- Haemophilus influenzae (strain ATCC 51907 / DSM 11121 / KW20 / Rd): trmB (P44648)
- Haemophilus influenzae (strain PittEE): trmB (A5UAE5)
- Haemophilus influenzae (strain PittGG): trmB (A5UGF0)
- Hahella chejuensis (strain KCTC 2396): trmB (Q2S8L4)
- Halalkalibacterium halodurans (strain ATCC BAA-125 / DSM 18197 / FERM 7344 / JCM 9153 / C-125) (Bacillus halodurans): trmB (Q9K7U8)
- Halorhodospira halophila (strain DSM 244 / SL1) (Ectothiorhodospira halophila (strain DSM 244 / SL1)): trmB (A1WZP9)
- Helicobacter acinonychis (strain Sheeba): trmB (Q17Y01)
- Helicobacter hepaticus (strain ATCC 51449 / 3B1): trmB (Q7VI24)
- Helicobacter pylori (strain ATCC 700392 / 26695) (Campylobacter pylori): trmB (O25443)
- Helicobacter pylori (strain HPAG1): trmB (Q1CTC3)
- Helicobacter pylori (strain J99 / ATCC 700824) (Campylobacter pylori J99): trmB (Q9ZL96)
- Histophilus somni (strain 129Pt) (Haemophilus somnus): trmB (Q0I516)
- Histophilus somni (strain 2336) (Haemophilus somnus): trmB (B0UWE3)
- Homo sapiens (Human): METTL1 (Q9UBP6)
- Hydrogenovibrio crunogenus (strain DSM 25203 / XCL-2) (Thiomicrospira crunogena): trmB (Q31JF8)
- Hyphomonas neptunium (strain ATCC 15444): trmB (Q0C600)
- Idiomarina loihiensis (strain ATCC BAA-735 / DSM 15497 / L2-TR): trmB (Q5QY61)
- Jannaschia sp. (strain CCS1): trmB (Q28UI8)
- Klebsiella pneumoniae subsp. pneumoniae (strain ATCC 700721 / MGH 78578): trmB (A6TDW8)
- Kluyveromyces lactis (strain ATCC 8585 / CBS 2359 / DSM 70799 / NBRC 1267 / NRRL Y-1140 / WM37) (Yeast) (Candida sphaerica): TRM8 (Q6CY47)
- Lachnoclostridium phytofermentans (strain ATCC 700394 / DSM 18823 / ISDg) (Clostridium phytofermentans): trmB (A9KLV5)
- Lacticaseibacillus casei (strain BL23) (Lactobacillus casei): trmB (B3WF63)
- Lacticaseibacillus paracasei (strain ATCC 334 / BCRC 17002 / CCUG 31169 / CIP 107868 / KCTC 3260 / NRRL B-441) (Lactobacillus paracasei): trmB (Q037Y3)
- Lactiplantibacillus plantarum (strain ATCC BAA-793 / NCIMB 8826 / WCFS1) (Lactobacillus plantarum): trmB (Q88WZ9)
- Lactobacillus acidophilus (strain ATCC 700396 / NCK56 / N2 / NCFM): trmB (Q5FIS5)
- Lactobacillus delbrueckii subsp. bulgaricus (strain ATCC 11842 / DSM 20081 / BCRC 10696 / JCM 1002 / NBRC 13953 / NCIMB 11778 / NCTC 12712 / WDCM 00102 / Lb 14): trmB (Q1G997)
- Lactobacillus delbrueckii subsp. bulgaricus (strain ATCC BAA-365 / Lb-18): trmB (Q049E6)
- Lactobacillus gasseri (strain ATCC 33323 / DSM 20243 / BCRC 14619 / CIP 102991 / JCM 1131 / KCTC 3163 / NCIMB 11718 / NCTC 13722 / AM63): trmB (Q041S2)
- Lactobacillus helveticus (strain DPC 4571): trmB (A8YWH0)
- Lactobacillus johnsonii (strain CNCM I-12250 / La1 / NCC 533): trmB (Q74I98)
- Lactococcus lactis subsp. cremoris (strain MG1363): trmB (A2RM55)
- Lactococcus lactis subsp. cremoris (strain SK11): trmB (Q030M2)
- Lactococcus lactis subsp. lactis (strain IL1403) (Streptococcus lactis): trmB (Q9CHI2)
- Latilactobacillus sakei subsp. sakei (strain 23K) (Lactobacillus sakei subsp. sakei): trmB (Q38XZ3)
- Legionella pneumophila (strain Corby): trmB (A5IHB4)
- Legionella pneumophila (strain Lens): trmB (Q5WZ61)
- Legionella pneumophila (strain Paris): trmB (Q5X7R0)
- Legionella pneumophila subsp. pneumophila (strain Philadelphia 1 / ATCC 33152 / DSM 7513): trmB (Q5ZY91)
- Leifsonia xyli subsp. xyli (strain CTCB07): trmB (Q6AFR0)
- Leptospira borgpetersenii serovar Hardjo-bovis (strain JB197): trmB (Q04W54)
- Leptospira borgpetersenii serovar Hardjo-bovis (strain L550): trmB (Q04XB2)
- Leptospira interrogans serogroup Icterohaemorrhagiae serovar Lai (strain 56601): trmB (Q8F9Q1)
- Leptospira interrogans serogroup Icterohaemorrhagiae serovar copenhageni (strain Fiocruz L1-130): trmB (Q72W15)
- Leuconostoc citreum (strain KM20): trmB (B1MZE7)
- Leuconostoc mesenteroides subsp. mesenteroides (strain ATCC 8293 / DSM 20343 / BCRC 11652 / CCM 1803 / JCM 6124 / NCDO 523 / NBRC 100496 / NCIMB 8023 / NCTC 12954 / NRRL B-1118 / 37Y): trmB (Q03WU9)
- Levilactobacillus brevis (strain ATCC 367 / BCRC 12310 / CIP 105137 / JCM 1170 / LMG 11437 / NCIMB 947 / NCTC 947) (Lactobacillus brevis): trmB (Q03QE7)
- Ligilactobacillus salivarius (strain UCC118) (Lactobacillus salivarius): trmB (Q1WUP5)
- Limosilactobacillus fermentum (strain NBRC 3956 / LMG 18251) (Lactobacillus fermentum): trmB (B2GDC8)
- Limosilactobacillus reuteri (strain DSM 20016) (Lactobacillus reuteri): trmB (A5VKZ3)
- Limosilactobacillus reuteri subsp. reuteri (strain JCM 1112) (Lactobacillus reuteri): trmB (B2G8C8)
- Listeria innocua serovar 6a (strain ATCC BAA-680 / CLIP 11262): trmB (Q92B94)
- Listeria monocytogenes serotype 4a (strain HCC23): trmB (B8DHC7)
- Listeria monocytogenes serotype 4b (strain F2365): trmB (Q71Z52)
- Listeria monocytogenes serovar 1/2a (strain ATCC BAA-679 / EGD-e): trmB (Q8Y6R8)
- Listeria welshimeri serovar 6b (strain ATCC 35897 / DSM 20650 / CCUG 15529 / CIP 8149 / NCTC 11857 / SLCC 5334 / V8): trmB (A0AJ67)
- Lodderomyces elongisporus (strain ATCC 11503 / CBS 2605 / JCM 1781 / NBRC 1676 / NRRL YB-4239) (Yeast) (Saccharomyces elongisporus): TRM8 (A5E7T4)
